# hsa-miR-3667-3p

Organism: Homo sapiens
Source: miRTarBase
Content: experimentally tested microRNA to target interactions; genes are those of the organism named

Weak evidence from HITS-CLIP, PMID 19536157 (54):
AHCYL2 ANKMY1 APBA1 ASGR1 ASIC4 B4GALNT3 BCLAF3 CAPN6 CD244 CEP43 CLMN CREB5 DMRTB1 DNAAF9 DPYSL3 FADS1 FAM107A FAM9C FSTL3 GGA1 HMGCR ITPR2 LURAP1 MAP3K2 MBOAT2
MEF2D MN1 MRPS15 NT5C NT5DC1 NUDT16 PDE4DIP PIGQ PLEKHM2 PRKRIP1 QTMAN RBM15B RIMS3 ROBO4 SCAMP2 STK25 TENM4 TMEM151B TMSB4X TRAF7 TTC33 TXNL4A TYRO3 USP3 UTP4
WIPF2 ZFP36L1 ZNF619 ZSWIM9

Weak evidence from HITS-CLIP, PMID 23313552 (2):
SNAP29, WNT3

Weak evidence from HITS-CLIP, PMID 23824327 (136):
LYVE1, FAM221B, VN1R1, NDUFAF6, DNAJC21, GLIS3, CNNM4, CCDC174, SRSF1, PALLD, TTC39B, HTR1F, TBC1D13, SSTR3, DUSP4, PKD1, CCDC127, LYPLA1, TCERG1, TNRC6B, MGAT5, CTBP2, ZNF689, ZBTB7A, RTN2,
RNF122, XKR4, KIRREL1, VEGFB, ZKSCAN2, RBBP4, BAHD1, OPTN, PLCXD3, CDH8, CSNK2A1, PAIP2B, TRAFD1, MYO1F, CGGBP1, GPC5, HSPA6, LRRC47, IL2RA, RNF115, REEP2, FCHSD1, CDC42BPG, PNRC1, ZNF385D,
JAGN1, TRIM63, RORA, ACSBG1, QTRT1, MAFK, TSKU, RBM23, BMP5, PRKCB, ANKRD50, DUSP10, WASF2, PLAAT3, STRN, PDRG1, CYLD, TRIM71, BACE2, SDHAF2, TBX4, SND1, CCP110, CILP2, ZCCHC8,
PRKAA2, RALY, IKBKE-AS1, GSTO2, PTPN14, POLG, CCN4, MSANTD2, VASH2, CD44, SIX1, TM4SF20, SACK1F, GPRC5A, SRRM4, RASSF2, UBA6, NRXN3, SHOX2, SPNS2, ZDHHC5, BRS3, VPS13D, UGT3A1, GLP1R,
SIAH3, B4GALT6, MDFI, DAAM2, LRRFIP1, TNR, ZNF48, SAMD12, VASH1, BKGD, PALM2AKAP2, TNFRSF13C, AKAP13, MAK16, PADI2, PITPNM3, MANEAL, SLC39A11, MTG1, RBM33, PEA15, SLIT1, MYO5A, HHIPL1, RRM2,
ALDOA, SAMHD1, CPT1B, AREL1, IP6K1, GLO1, ZFP30, LGALSL, RAB17, KCNJ6, DNAJB5

Weak evidence from HITS-CLIP, PMID 24906430 (1):
ERBB2

Weak evidence from HITS-CLIP, PMID 27418678 (2):
OSBPL10, PHETA1

Weak evidence from HITS-CLIP, PMID 28735896 (1):
BCAS3

Weak evidence from PAR-CLIP, PMID 20371350 (1):
- EFHC1 (EF-hand domain containing 1)

Weak evidence from PAR-CLIP, PMID 21572407 (3):
- PDE12 (phosphodiesterase 12)
- RSL1D1 (ribosomal L1 domain containing 1)
- PPP6R1 (protein phosphatase 6 regulatory subunit 1)

Weak evidence from PAR-CLIP, PMID 22012620 (5):
C10orf105, FKBP15, MIA3, PHB2, PLEKHO1

Weak evidence from PAR-CLIP, PMID 23446348 (5):
CAPRIN1 ELOVL5 KCNJ4 NSD1 NSFL1C

Weak evidence from PAR-CLIP, PMID 23592263 (4):
- ATXN7L3 (ataxin 7 like 3)
- HMOX1 (heme oxygenase 1)
- HSPA8 (heat shock protein family A (Hsp70) member 8)
- SERPINH1 (serpin family H member 1)

Weak evidence from PAR-CLIP, PMID 26701625 (5):
CAPN5 TOR2A LIPH HMGA1 ICOSLG

Weak evidence from PAR-CLIP, PMID 27292025 (5):
- CEP57 (centrosomal protein 57)
- DDR1 (discoidin domain receptor tyrosine kinase 1)
- KIF5A (kinesin family member 5A)
- MEIS1 (Meis homeobox 1)
- PPM1K (protein phosphatase, Mg2+/Mn2+ dependent 1K)
